Evolutionarily conserved signaling intermediate in Toll pathway, mitochondrial (ECSIT, UniProt Q9BQ95)

Organism: Homo sapiens

Regulation
TNF receptor-associated factor 6 activates (+) Evolutionarily conserved signaling intermediate in Toll pathway, mitochondrial
Evolutionarily conserved signaling intermediate in Toll pathway, mitochondrial activates (+) Mitogen-activated protein kinase kinase kinase 1 without Magnesium

Function
Adapter protein of the Toll-like and IL-1 receptor signaling pathway that is involved in the activation of NF-kappa-B via MAP3K1. Promotes proteolytic activation of MAP3K1. Involved in the BMP signaling pathway. Required for normal embryonic development (By similarity).